Reaction: 2-phenylacetonitrile oxide + glutathione = (Z)-1-(glutathione-S-yl)-2-phenylacetohydroximate + H2O
Mass and charge balanced.

The same reaction in each source database:
- ModelSEED: GSH + H+ + 2-phenylacetonitrile oxide = H2O + S-[(Z)-Phenylacetohydroximoyl]-L-glutathione

Names: RXN-11420.c

Source identifiers: ModelSEED rxn21809
MetaNetX MNXR191478
